# SLC4A2
Type: protein
Organism: Homo sapiens
Identifier: P04920
Protein name: Anion exchange protein 2

Curated causal relations that act on it:
1. EGR1 (Early growth response protein 1) increases the expression of SLC4A2 by transcriptional regulation (indirect).
  Evidence (PMID 22228178; Homo sapiens, colon): Cellular and molecular experiments indicated that AE2 expression promoted proliferation of colon cancer cells. In addition, we found that transcription factor EGR1 underlies AE2 upregulation and the AE2 sequester p16INK4a (P16) in the cytoplasm of colon cancer cells
2. GAST (Gastrin) increases the expression of SLC4A2 by transcriptional regulation (indirect).
  Evidence (PMID 22228178; Homo sapiens, colon): Gastrin inhibited proliferation of colon cancer cells by suppressing expression of EGR1 and AE2 and by blocking ERK phosphorylation.